Pathway figure: VHL Loss of Function and Its Impact on Oncogenic Signaling Networks in Clear Cell Renal Cell Carcinoma
Paper: VHL Loss of Function and Its Impact on Oncogenic Signaling Networks in Clear Cell Renal Cell Carcinoma. W. Marston Linehan, et al. Int J Biochem Cell Biol. ;41(4):753-756. PMC2684867, Figure 1
Automatic matches of the figure's words to Homo sapiens gene names (unchecked): HGF, CDH1, LRP6, LRP5

Caption: During development, HGF-Met binding promotes receptor kinase activation and tyrosyl phosphorylation of junctional β-catenin, resulting in its dissociation from E-cadherin and cytoplasmic accumulation. Wnt binding to Fzd and LRP5/6 induces Fzd activation, which stabilizes cytoplasmic β-catenin by protecting it from constitutive degradation. Cytoplasmic β-catenin from either pathway translocates to the nucleus, where it associates with members of TCF/LEF transcription factor family and promotes the expression of genes controlling cell motility, proliferation and matrix remodeling. In adult, fully differentiated renal epithelial cells, pVHL targets cytosolic β-catenin for degradation and balanced expression of Wnts and the negative regulators DKKs and sFRPs keeps Fzd activation, and thus cytosolic β-catenin, to a minimum.
